Guard cells, cotyledon
Arabidopsis thaliana, GreenCells

Tissue: cotyledon

Markers from single-cell data (lncRNA) (7):
- STRG.17670
- STRG.6890
- STRG.7041
- STRG.17604
- AT1G29357 (ncRNA)
- AT1G25098 (ncRNA)
- STRG.12056
